Ligand: Il18
Organism: Mus musculus
Protein name: Interleukin-18

Receptors in cell-cell communication lists:
Il18r1 (Interleukin-18 receptor 1): listed by Baccin 2020, Cain 2020, CellTalkDB, ConnectomeDB2025, Ding 2016, NicheNet v1, OmniPath ligrecextra, Skelly 2018, Yuzwa 2016; inferred from the human pair; stimulation; Interleukin; secreted ligand; curators' verdict: correct; PMID 15002164, 27147667, 15760905, 25500532, 9325300, 12096920, 25261253, 9792649, 11046021
Il18rap (Interleukin-18 receptor accessory protein): listed by Baccin 2020, Cain 2020, CellTalkDB, ConnectomeDB2025, Ding 2016, NicheNet v1, OmniPath ligrecextra, Skelly 2018, Yuzwa 2016; inferred from the human pair; stimulation; Interleukin; secreted ligand; curators' verdict: correct; PMID 27881706, 25500532, 9792649
Il1rl2 (Interleukin-1 receptor-like 2): listed by Baccin 2020, Cain 2020, LIANA mouse consensus, NicheNet v1, OmniPath ligrecextra, Skelly 2018, Yuzwa 2016; predicted; Interleukin; secreted ligand; curators' verdict: not expressed; PMID 9325300
Il1rapl1 (Interleukin-1 receptor accessory protein-like 1): listed by Baccin 2020, Cain 2020, LIANA mouse consensus, NicheNet v1, Skelly 2018; Interleukin; secreted ligand; curators' verdict: not expressed; PMID 9325300
Cd48 (CD48 antigen): listed by Cain 2020, ConnectomeDB2025, OmniPath ligrecextra, Skelly 2018; inferred from the human pair; PMID 15760905
Il18bp (Interleukin-18-binding protein): listed by CellTalkDB, LIANA mouse consensus, OmniPath ligrecextra; PMID 24115947, 11907126, 12381835, 18203261, 11278524, 35398099, 10023777, 10094485, 10655506
Il18r1+Il18rap: listed by CellChatDB v2, LIANA mouse consensus; IL1 signalling; secreted signaling; KEGG: mmu04060
B1ASU0: listed by OmniPath ligrecextra; stimulation; PMID 9325300, 11046021
Casp1 (Caspase-1): listed by Ding 2016
Casp4 (Caspase-4): listed by Ding 2016
Il18+Il18r1+Il18rap: listed by LIANA mouse consensus